CTSB: innate immunity interactions
Curated in InnateDB. Organism: Homo sapiens.

Cleavage reaction involving CTSB and CCL20 (cleavage; CTSB as enzyme, CCL20 as enzyme target; CCL20 dna). protease assay, PMID 16709808
Cleavage reaction involving CTSB and CCL20 (protein cleavage; CTSB as enzyme, CCL20 as enzyme target). protease assay, PMID 16709808